Chromafenozide: biotransformation pathway (enviPath, EAWAG-SOIL)

Aerobic degradation of 14C-ANS-118 was studied in soils under laboratory conditions at 10°C in one soil and at 20°C in five soils (one US soil, four European soils). Route of degradation was studied in four soils (Bashir, 1998a; and Van der Gaauw, 2003), and rate of degradation in five soils (Bashir, 1998a Van der Gaauw, 2003 and Mamouni, 2007). As demonstrated by the notifier, the US soil study (Bashir, 1998a) was considered as an outlier due to inconsistency of experimental conditions when compared to European studies, and the corresponding DT50 value was not taken into account for risk assessment. The whole clarification was given in the study”CEHTRA (2012), CM 001 5% SC (Chromafenozide). Fate and behaviour of the active substance in the environment: Updated kinetic re-assessment of experimental studies. Determination of PECsoil, PECgw, PECsw, PECsed and PECair. CEHTRA (France) unpublished report n° CFR-12.010“. Under aerobic conditions, one major degradation product, M-010, was identified, reaching maximum levels of 13.9% of applied radioactivity at the end of incubation (230 days, 20°C). Low levels of seven unidentified metabolites (no single product exceeded 4% of the total 14C residue) were detected. Under anaerobic conditions (Bashir, 1997a), no new metabolites were formed in comparison with degradation under aerobic conditions. M-010 was identified at 5.1% of the applied radioactivity. Non-extractable residues are formed at up of 8.6% of the applied radioactivity. No significant change in the levels of Chromafenozide and M-010 had occurred, indicating that Chromafenozide was stable under anaerobic conditions. Under artificial sunlight conditions in a representative agricultural soil (Bashir M., 1997b), Chromafenozide, its metabolite M-010 and 3 other degradation products were observed, whereas in dark control conditions only Chromafenozide and M-010 where detected. Chromafenozide was principally degraded into M-010 and CO2.